Protein lipoylation via endogenous pathway in Rhodopirellula baltica (strain DSM 10527 / NCIMB 13988 / SH1)

Class: Protein modification

Sub-pathway: protein N(6)-(lipoyl)lysine from octanoyl-[acyl-carrier-protein]
Step 2 of 2: Lipoyl synthase, gene lipA (RB4868), UniProt Q7UH37, EC 2.8.1.8
  [[Fe-S] cluster scaffold protein carrying a second [4Fe-4S](2+) cluster] + N(6)-octanoyl-L-lysyl-[protein] + 2 oxidized [2Fe-2S]-[ferredoxin] + 2 S-adenosyl-L-methionine + 4 H(+) = [[Fe-S] cluster scaffold protein] + N(6)-[(R)-dihydrolipoyl]-L-lysyl-[protein] + 4 Fe(3+) + 2 hydrogen sulfide + 2 5'-deoxyadenosine + 2 L-methionine + 2 reduced [2Fe-2S]-[ferredoxin] [RHEA:16585]
  Cofactors: [4Fe-4S] cluster
  Location: Cytoplasm
  Evidence for the pathway: by sequence model
